# 2,4-Dinitrotoluene + 3 NADH + 3 H+ <=> 4-Amino-2-nitrotoluene + 3 NAD+ + 2 H2O
KEGG reaction R09232

Equation
2,4-Dinitrotoluene + 3 NADH + 3 H+ <=> 4-Amino-2-nitrotoluene + 3 NAD+ + 2 H2O

Compounds
- H2O (C00001, H2O)
- NAD+ (C00003, C21H28N7O14P2)
- NADH (C00004, C21H29N7O14P2)
- H+ (C00080, H)
- 2,4-Dinitrotoluene (C11006, C7H6N2O4)
- 4-Amino-2-nitrotoluene (C18320, C7H8N2O2)

Substrate-product pairs
- NAD+ / NADH (RC00001)
- 2,4-Dinitrotoluene / 4-Amino-2-nitrotoluene (RC01333)

Pathways
- Nitrotoluene degradation (map00633)
- Microbial metabolism in diverse environments (map01120)

Enzymes
- (EC 1.7.1.-)

Comment
- NADH nitroreductase
